# ypfD to fni operon

Organism: Bacillus subtilis 168
Source: SubtiWiki

Genes in order:
1. ypfD
2. fni (BSU_22870): isopentenyl diphosphate isomerase
